# Dmp 323
KEGG compound C15662

Properties
  Formula: C35H38N2O5
  Exact mass: 566.2781
  Mol weight: 566.68

Pathways
  HIV protease inhibitors (map07218)

Cross-references
  CAS: 151867-81-1
  PubChem: 17396651
  ChEBI: 42082
  PDB-CCD: DMP[PDBj]
  NIKKAJI: J565.493I
